Organism: Yersinia pseudotuberculosis serotype O:3 (strain YPIII)

Member: Uronate isomerase, gene uxaC (YPK_0554), UniProt B1JL96, EC 5.3.1.12
  D-glucuronate = D-fructuronate [RHEA:13049]
  aldehydo-D-galacturonate = keto-D-tagaturonate [RHEA:27702]
  Evidence for the pathway: by sequence model
Member: Mannonate dehydratase, gene uxuA (YPK_2778), UniProt B1JS28, EC 4.2.1.8
  D-mannonate = 2-dehydro-3-deoxy-D-gluconate + H2O [RHEA:20097]
  Cofactors: Fe(2+), Mn(2+)
  Function: Catalyzes the dehydration of D-mannonate.
  Evidence for the pathway: by sequence model

Pathway: pentose and glucuronate interconversion (carbohydrate metabolism) in Yersinia pseudotuberculosis serotype O:3 (strain YPIII).
